RHEA:75643: (9Z,12Z,15Z)-octadecatrienoate + O2 = (10R)-hydroperoxy-(8E,12Z,15Z)-octadecatrienoate

Left side:
- (9Z,12Z,15Z)-octadecatrienoate [α-linolenate]: CHEBI:32387; formula C18H29O2, charge -1; SMILES CC/C=C\C/C=C\C/C=C\CCCCCCCC(=O)[O-]
- O2 [dioxygen]: CHEBI:15379; formula O2, charge 0; SMILES O=O
Right side:
- (10R)-hydroperoxy-(8E,12Z,15Z)-octadecatrienoate [10R-HPOTrE(1−)]: CHEBI:194405; formula C18H29O4, charge -1; SMILES CC/C=C\C/C=C\C[C@H](/C=C/CCCCCCC(=O)[O-])OO
Reaction SMILES (left to right): CC/C=C\C/C=C\C/C=C\CCCCCCCC(=O)[O-].O=O>>CC/C=C\C/C=C\C[C@H](/C=C/CCCCCCC(=O)[O-])OO
Status: approved, chemically balanced.

Enzymes curated in Swiss-Prot (1 proteins, 1 organisms):
- Pyricularia oryzae (strain 70-15 / ATCC MYA-4617 / FGSC 8958) (Rice blast fungus) (Magnaporthe oryzae): MGG_10859, Bifunctional dioxygenase (DOX)-epoxy alcohol synthase (EAS) (G4N2X9; physiological direction left-to-right; experimental; PMID:25121983)

Literature: PMID:25121983
